Hypothesized Human Endogenous Retrovirus (HERV)-Mediated Activation Cascades Leading to the Pathogenesis of Multiple Sclerosis (MS)
Human Endogenous Retroviruses in Neurological Diseases. Patrick Küry, et al. Trends Mol Med. 2018 Apr;24(4):379-394. PMC7185488, Figure 3

Hypothesized Human Endogenous Retrovirus (HERV)-Mediated Activation Cascades Leading to the Pathogenesis of Multiple Sclerosis (MS). This illustration depicts a hypothetical pathogenic pathway for MS involving HERV-W activation and envelope (Env) protein expression triggered by an environmental factor. This causes dysregulated inflammatory and immune responses accompanied by activation of microglial cells, which thereby also express pathogenic HERV-W Env protein (formerly called MSRV-Env). The proposed direct cytotoxic effect on endothelial cells through TLR4 activation could contribute to T cell homing through upregulated ICAM-1 expression in response to cytokines and chemokines secreted from the initial site of HERV-W expression.

Automatic matches of the figure's words to Homo sapiens gene names (unchecked): TLR4, APC, SAG, ICAM1, APCS
